Pathway figure: Proposed model showing how ALP dysfunction and protein aggregation generate a vicious cycle in LSDs
Paper: Protein Aggregation and Dysfunction of Autophagy-Lysosomal Pathway: A Vicious Cycle in Lysosomal Storage Diseases. Antonio Monaco, et al. Front Mol Neurosci. 2020;13:37. PMC7079699, F2

Caption: Proposed model showing how ALP dysfunction and protein aggregation generate a vicious cycle in LSDs. In LSDs, the inherited LOF of a specific lysosomal enzyme causes lysosomal degradation flaw and primary storage, which promotes the initial deposition of amyloidogenic proteins. Such amyloid deposition, in turns, worsens lysosomal degradation capability and impairs autophagy function, thus generating a vicious cycle, which boost neurodegenerative cascades.
